EC 3.2.1.108: lactase

Reaction catalysed:
- lactose + H2O = beta-D-galactose + D-glucose
Comments:
- The enzyme from intestinal mucosa contains two glycosyl hydrolase domains, both of which belong to glycosyl hydrolase family 1 (GH1).
- While the first domain catalyzes the activity described here, the second domain catalyzes the reaction of EC 3.2.1.62. cf. EC 3.2.1.33.
Class: Hydrolases (EC 3.-.-.-) > Glycosylases (EC 3.2.-.-) > Glycosidases, i.e. enzymes hydrolyzing O- and S-glycosyl compounds (EC 3.2.1.-)
Rhea reactions: lactose + H2O = beta-D-galactose + D-glucose (RHEA:10076)

Swiss-Prot proteins (4 in 4 organisms):
- Homo sapiens (Human): LCT (P09848)
- Oryctolagus cuniculus (Rabbit): LCT (P09849)
- Ovis aries (Sheep): LCT (W5PLZ6)
- Rattus norvegicus (Rat): Lct (Q02401)
